MNXR165198: cytochrome bd oxidase

Reaction: 4 PMF [side 1] + O2 [side 1] + 2 a menaquinol [side 1] = 4 PMF [side 2] + 2 a menaquinone [side 1] + 2 H2O [side 1]
Not balanced or not checked. Transport between compartments.
EC numbers: 1.10.3.12 (Transferred entry: 7.1.1.5); 7.1.1.7 (ubiquinol oxidase (electrogenic, proton-motive force generating))

The same reaction in each source database:
- MetaCyc RXN-20993: 2 a menaquinol [inside] + 4 H+ [inside] + dioxygen [inside] => 2 a menaquinone [inside] + 4 H+ [outside] + 2 H2O [inside]
- ModelSEED rxn22486 (cytochrome bd oxidase; RXN-12164.ce; cytochrome aa3-600 oxidase; menaquinol oxidase (H+-transporting); menaquinol:O2 oxidoreductase (H+-transporting)): O2 [inside] + 4 H+ [inside] + 2 Menaquinols [inside] = 2 H2O [inside] + 4 H+ [outside] + 2 Menaquinones [inside]
